cadmium acetate
Mus musculus, Comparative Toxicogenomics Database, MeSH C028031

Cadmium acetate results in increased oxidation of protein:
- Akt1 (PMID 24933620)

Cadmium acetate results in increased expression of protein:
- Gpt (PMID 37128655)

Interactions in context:
- Acetylcysteine inhibits the reaction [cadmium acetate results in decreased expression of AKT1 protein] (PMID 24933620)
- benzyloxycarbonylleucyl-leucyl-leucine aldehyde inhibits the reaction [cadmium acetate results in decreased expression of AKT1 protein] (PMID 24933620)
- cadmium acetate results in decreased expression of and results in decreased phosphorylation of AKT1 protein (PMID 24933620)

Effects on cell and tissue processes:
- cadmium acetate results in increased apoptotic chromosome condensation, in Liver (PMID 37128655)
- cadmium acetate affects glucose metabolic process, in Serum (PMID 37128655)
- [cadmium acetate affects glucose metabolic process] which results in decreased abundance of Glucose, in Serum (PMID 37128655)
- cadmium acetate results in increased leukocyte migration involved in inflammatory response, in Myocardium (PMID 37128655)
- cadmium acetate results in increased leukocyte migration involved in inflammatory response, in Kidney Glomerulus (PMID 37128655)
- cadmium acetate results in increased necrotic cell death, in Myocardium (PMID 37128655)
- cadmium acetate results in increased necrotic cell death, in Liver (PMID 37128655)
- cadmium acetate results in increased necrotic cell death, in Kidney Tubules (PMID 37128655)
- Acetylcysteine inhibits the reaction [cadmium acetate results in increased reactive oxygen species metabolic process], in Brain, Cell Line, Tumor (PMID 24933620)
- cadmium acetate results in increased reactive oxygen species metabolic process, in Brain, Cell Line, Tumor (PMID 24933620)
- cadmium acetate affects urate metabolic process, in Serum (PMID 37128655)
- [cadmium acetate affects urate metabolic process] which results in increased abundance of Uric Acid, in Serum (PMID 37128655)
- cadmium acetate affects urea metabolic process, in Serum (PMID 37128655)
- [cadmium acetate affects urea metabolic process] which results in increased abundance of Urea, in Serum (PMID 37128655)
